MNXR118581: 1-acyl-sn-glycero-3-phospho-D-myo-inositol acyltransferase

Reaction: a 2-lysophosphatidyl-D-myo-inositol + an acyl-CoA = CoA + phosphatidylinositol 40:3(1-)
Not balanced or not checked.
EC numbers: 2.3.1

The same reaction in each source database:
- MetaCyc RXN-14248 (1-acyl-sn-glycero-3-phospho-D-myo-inositol acyltransferase): a 2-lysophosphatidyl-D-myo-inositol + an acyl-CoA => a 1-phosphatidyl-1D-myo-inositol + coenzyme A
